JWS Online model obeyesekere1

Info! Removed 11 unused DataGenerator from this document

obeyesekere1

The SBML for this model was obtained from the BioModels database (BioModels ID: BIOMD0000000168). Biomodels notes: "The model reproduces the time profiles of the different species depicted in Fig 3a of the paper. Model successfully reproduced using MathSBML." JWS Online curation: This model was curated by reproducing the figures as described in the BioModels Notes. In order to reproduce Figure 3A the following initials values (as the manuscript states) were used: D[0] = 0.1, E[0] = 0.6, R[0] = 0.5, RS[0] = 1.0, X[0] = 0.7

A model of cell cycle behavior dominated by kinetics of a pathway stimulated by growth factors.

  • MN Obeyesekere
  • SO Zimmerman
  • ES Tecarro
  • G Auchmuty
Bull. Math. Biol. 1999; 61 (5): 917-934
Abstract
A modified version of a previously developed mathematical model [Obeyesekere et al., Cell Prolif. (1997)] of the G1-phase of the cell cycle is presented. This model describes the regulation of the G1-phase that includes the interactions of the nuclear proteins, RB, cyclin E, cyclin D, cdk2, cdk4 and E2F. The effects of the growth factors on cyclin D synthesis under saturated or unsaturated growth factor conditions are investigated based on this model. The solutions to this model (a system of nonlinear ordinary differential equations) are discussed with respect to existing experiments. Predictions based on mathematical analysis of this model are presented. In particular, results are presented on the existence of two stable solutions, i.e., bistability within the G1-phase. It is shown that this bistability exists under unsaturated growth factor concentration levels. This phenomenon is very noticeable if the efficiency of the signal transduction, initiated by the growth factors leading to cyclin D synthesis, is low. The biological significance of this result as well as possible experimental designs to test these predictions are presented.

Compartments (id, dimensions, size)
cell_1 cell 3.0 1.0
Species (id, initial quantity, compartment)
D_1 D 0.1 cell_1 (cell)
E2F_1 E2F 0.0 cell_1 (cell)
E_1 E 0.6 cell_1 (cell)
RP_1 RP 0.0 cell_1 (cell)
RS_1 RS 1.0 cell_1 (cell)
R_1 R 0.5 cell_1 (cell)
X_1 X 0.7 cell_1 (cell)

Reactions (id, equation, then rate law)
_1 cycD/CDK4 synthesis ∅ > D_1

aD_1 * (k_1 * GF_1 / (1 + k_1 * GF_1))
_7 pRB/E2F complex deassociation via cycE/CDK2 RS_1 > ∅

pE_1 * RS_1 * E_1 / (qE_1 + RS_1 + E_1)
cycECDK2degradation_1 cycE/CDK2 degradation E_1 > ∅

dE_1 * X_1 * E_1
cyclebreak_1 cycle break X_1 > ∅

dX_1 * X_1
cycleprogression_1 cycle progression ∅ > X_1

aX_1 * E_1 + f_1 * E2F_1 + g_1 * pow(X_1, 2) * E_1
cyclinCDK4degradation_1 cycD/CDK4 degradation D_1 > ∅

dD_1 * E_1 * D_1
cyclin_1 cycE/CDK2 synthesis ∅ > E_1

aE_1 * (1 + af_1 * E2F_1)
pRBE2Fcomplexassociation_1 pRB/E2F complex association R_1 > RS_1

pS_1 * E2F_1 * R_1
pRBE2FcomplexdeassociationviacycDCDK4_1 pRB/E2F complex deassociation via cycD/CDK4 RS_1 > ∅

pD_1 * RS_1 * D_1 / (qD_1 + RS_1 + D_1)
pRBpdephosphorylation_1 pRB-p dephosphorilation ∅ > R_1

pX_1 * RP_1 * X_1 / (qX_1 + RP_1 + X_1)

Global parameters

Id Value
GF_1 6.3
RT_1 2.5
aD_1 0.4
aE_1 0.16
aX_1 0.08
af_1 0.9
dD_1 0.4
dE_1 0.2
dX_1 1.04
f_1 0.2
g_1 0.528
k_1 0.05
pD_1 0.48
pE_1 0.096
pS_1 0.6
pX_1 0.48
qD_1 0.6
qE_1 0.6
qX_1 0.8
theta_1 1.5
unpho_RB 0.0

Local parameters

Id Value Reaction

Assignment rules

RP_1 = RT_1 - RS_1 - R_1
E2F_1 = theta_1 - RS_1
unpho_RB = R_1 + RS_1

Rate rules

Algebraic rules

Trigger Assignments